A drug

Properties:
  Formula: C51H34N6O23S6. 6Na
  Exact mass: 1427.9386
  Mol weight: 1429.18

Efficacy:
  Antineoplastic, Antiprotozoal

This drug is Suramin hexasodium (USAN).
KEGG drug D00808
Also called: Bayer 205 (TN)

Classification:
  Anatomical Therapeutic Chemical (ATC) classification > P ANTIPARASITIC PRODUCTS, INSECTICIDES AND REPELLENTS > P01 ANTIPROTOZOALS > P01C AGENTS AGAINST LEISHMANIASIS AND TRYPANOSOMIASIS > P01CX Other agents against leishmaniasis and trypanosomiasis > P01CX02 Suramin sodium
  Antimicrobials > Antiparasitics > Agents against Leishmaniasis and Trypanosomiasis > Others

Comment:
  Treatment of African trypanosomiasis
  ATC code: P01CX02

Cross-references:
  CAS: 129-46-4
  PubChem: 7847873
  ChEBI: 9364
  LigandBox: D00808
  NIKKAJI: J166.125F
